Ortholog: coronamic acid synthetase CmaE, aminoacyltransferase
KEGG ortholog K15647
Symbol: cmaE
EC: 2.3.2.28

Reactions catalysed
* L-allo-Isoleucyl-[peptidyl-carrier protein] + Peptidyl-carrier protein <=> Peptidyl-carrier protein + L-allo-Isoleucyl-[peptidyl-carrier protein] (R11103)

Functional classification
* KEGG Orthology (KO) > Brite Hierarchies > Protein families: metabolism > Polyketide biosynthesis proteins
* Enzymes > 2. Transferases > 2.3  Acyltransferases > 2.3.2  Aminoacyltransferases > 2.3.2.28  L-allo-isoleucyltransferase
* Polyketide biosynthesis proteins > Polyketide synthase (PKS) > PKS-NRPS hybrid > Bacterial type (modular) > Coronatine hybrid PKS-NRPS

References
* Vaillancourt FH et al. Cryptic chlorination by a non-haem iron enzyme during cyclopropyl amino acid biosynthesis. Nature 436:1191-4 (2005) doi:10.1038/nature03797
* Lai JR et al. Carrier protein structure and recognition in polyketide and nonribosomal peptide biosynthesis. Biochemistry 45:14869-79 (2006) doi:10.1021/bi061979p
* Strieter ER et al. CmaE: a transferase shuttling aminoacyl groups between carrier protein domains in the coronamic acid biosynthetic pathway. Biochemistry 46:7549-57 (2007) doi:10.1021/bi700243h
